Increase, Dopaminergic activity leads to Decreased, Prolactin
Key event relationship 732, AOP-Wiki
Upstream event: Increase, Dopaminergic activity
Downstream event: Decreased, Prolactin

Part of:
- Increased dopaminergic activity leading to endometrial adenocarcinomas (in Wistar rat) (AOP 112)